Curated chemical-gene interactions, Comparative Toxicogenomics Database
Organism: organism not stated

The compound binds to protein:
- SIGMAR1 (PMID 10064839)

Interactions in context:
- the compound binds to and results in increased activity of SIGMAR1 protein (PMID 15081388, 18500357)

Compound: dimemorfan (MeSH C012621)
